# ankyrin repeat and zinc finger domain-containing protein 1
KEGG ortholog K26089
Symbol: ANKZF1, VMS1

Functional classification:
* KEGG Orthology (KO) > Brite Hierarchies > Protein families: genetic information processing > Ribosome biogenesis
* Ribosome biogenesis > Eukaryotic type > Pre-60S particles > Ribosome quality control proteins

Genes in model organisms:
* Homo sapiens (human): ANKZF1
* Mus musculus (house mouse): Ankzf1
* Caenorhabditis elegans (nematode): vms-1
* Saccharomyces cerevisiae (budding yeast): VMS1
* Arabidopsis thaliana (thale cress): AT1G01930
* Rattus norvegicus (rat): Ankzf1
* Danio rerio (zebrafish): ankzf1
* Schizosaccharomyces pombe (fission yeast): vms1
* Oryza sativa japonica (Japanese rice): 4336732

References:
* van Haaften-Visser DY et al. Ankyrin repeat and zinc-finger domain-containing 1 mutations are associated with infantile-onset inflammatory bowel disease. J Biol Chem 292:7904-7920 (2017) doi:10.1074/jbc.M116.772038
* Heo JM et al. A stress-responsive system for mitochondrial protein degradation. Mol Cell 40:465-80 (2010) doi:10.1016/j.molcel.2010.10.021
